Organism: Pseudomonas aeruginosa PAO1
Source: PAMDB

## Proteins
conserved hypothetical protein (PA4692); hypothetical protein (PA4691)

## Metabolites
S0; sulfate; H2O; S-sulfanylglutathione; H+; sulfite; glutathione

Pathway: sulfur oxidation II (Fe +3 -dependent) (FESULFOX-PWY)